Caption: Ceramide metabolic pathway related to glucosylceramide. SMase, sphingomyelinase; GCS, glucosylceramide synthase; GCSase, glucosylceramidase; LCS, lactosylceramide synthase; GalCS, glactosylceramide synthase; GalCase, galactosylceramidase; CERK, ceramide kinase; CPase, Ceramide-1-phosphate phosphatase.
Paper: Development of a Label-Free LC-MS/MS-Based Glucosylceramide Synthase Assay and Its Application to Inhibitors Screening for Ceramide-Related Diseases. Zhicheng Fu, et al. Biomol Ther (Seoul). 2019 Feb;27(2):193-200. PMC6430231, Fig. 1
Pathway figure: Ceramide metabolic pathway related to glucosylceramide
